Kinetic measurements of one enzymatic reaction
Arabidopsis thaliana: uridine kinase (EC 2.7.1.48), UKL3 (Q8VYB2). Source: Pyrimidine Salvage: Physiological Functions and Interaction with Chloroplast Biogenesis (PMID 31101721).
  - forward direction; Km(Cytidine) 0.003 M, Vmax 1.431e-06 mol s^-1 g^-1, concentration(Enzyme) 2 mg/ml, concentration(Cytidine) 0 to 0.004 M, concentration(ATP) 0.004 M
Arabidopsis thaliana: uridine kinase (EC 2.7.1.48), UKL1 (Q9FKS0). Source: Pyrimidine Salvage: Physiological Functions and Interaction with Chloroplast Biogenesis (PMID 31101721).
  - forward direction; Km(Cytidine) 0.00033 M, concentration(Cytidine) 0 to 0.004 M, Vmax 1.294e-06 mol s^-1 g^-1, concentration(ATP) 0.004 M, concentration(Enzyme) 2 mg/ml
Arabidopsis thaliana: uridine kinase (EC 2.7.1.48), UKL2 (Q9LK34). Source: Pyrimidine Salvage: Physiological Functions and Interaction with Chloroplast Biogenesis (PMID 31101721).
  - forward direction; concentration(Cytidine) 0 to 0.0015 M, concentration(ATP) 0.004 M, Km(Cytidine) 0.00016 M, concentration(Enzyme) 2 mg/ml, Vmax 5.583e-07 mol s^-1 g^-1
Homo sapiens: uridine kinase (EC 2.7.1.48).
  - forward direction; recombinant; pH 7.6, 37 °C; concentration(Cytidine) 0 to 0.000291 M, kcat/Km(Cytidine) 2000 M^-1 s^-1, Vmax 1.833e-05 mol s^-1 g^-1, concentration(ATP) 0.005 M, Km(Cytidine) 0.000291 M
  - forward direction; recombinant; pH 7.6, 37 °C; Vmax 0.0001083 mol s^-1 g^-1, Km(Cytidine) 8.6e-05 M, kcat/Km(Cytidine) 3.7e+04 M^-1 s^-1, concentration(Cytidine) 0 to 8.6e-05 M, concentration(ATP) 0.005 M
Homo sapiens: uridine kinase (EC 2.7.1.48), UCK1 (Q9HA47). Source: Characteristics of the enzyme uridine-cytidine kinase isolated from a cultured human cell line (PMID 64250).
  - forward direction; tissue lymphocytic leukemia cell; rate law Michaelis-Menten; pH 8, 37 °C; concentration(Cytidine) 5e-05 to 0.006 M, Km(Cytidine) 7.5e-05 M, concentration(ATP) 0.01 M, Vmax 8.611e-08 to 4.769e-07 mol s^-1 g^-1
  - forward direction; tissue lymphocytic leukemia cell; inhibited by 5-Azacytidine; rate law Inhibition; pH 8, 37 °C; Ki(5-Azacytidine) 0.017 M
Homo sapiens: deoxycytidine kinase (EC 2.7.1.74), DCK (P27707). Source: Structure of human dCK suggests strategies to improve anticancer and antiviral therapy (PMID 12808445).
  - forward direction; rate law Random Bi Bi; recombinant; pH 7.5, 37 °C; concentration(ATP) 0.001 M, concentration(Cytidine) 1e-05 to 0.001 M, kcat 0.74 s^-1, kcat/Km(Cytidine) 1900 M^-1 s^-1, Km(Cytidine) 0.0003827 M, concentration(unknown compound) 4e-07 M

Reaction: ATP + Cytidine <-> ADP + CMP (SABIO-RK)